Pathway figure: Schematical overview of the signaling pathway mediated by OA1
Paper: SIGNALING PATHWAYS IN MELANOSOME BIOGENESIS AND PATHOLOGY. Maria Vittoria Schiaffino. Int J Biochem Cell Biol. ;42(7):1094-1104. PMC2885761, F3

Caption: Schematical overview of the signaling pathway mediated by OA1. Endogenous OA1 resides on the membrane of late endosomes/lysosomes and melanosomes, where it could function as a “sensor” of melanosome maturation and be activated by molecules belonging to the melanin biosynthetic pathway, possibly L-DOPA. It appears coupled to Gi proteins, through which it regulates proper biogenesis of melanosomes and restrains their transport toward the cell periphery by still unknown effectors. While a role in melanosome biogenesis and transport is supported by numerous lines of evidence, it is unclear whether the lysosomal localization of endogenous OA1 in melanocytes has a functional or downregulation role. In addition, a minor fraction of endogenous OA1 might travel to the cell surface of RPE cells, where it could become activated by L-DOPA and in turn trigger a Gq-mediated signaling pathway eventually leading to the secretion of neurotrophic factors. In contrast, exogenous OA1 overexpressed in non-melanocytic cells can be substantially missorted to the plasma membrane, downregulated by arrestins and coupled to Gq proteins, leading to phospholipase C activation and inositol phosphate or intracellular calcium increase (not shown). PM, plasma membrane; EE, early endosomes; LE, late endosomes; MVB, multivesicular bodies.
